Organism: Homo sapiens
Assembly: Heterodimer

Components:
NFKB2 processed chain (Nuclear factor NF-kappa-B p100 subunit, UniProt Q00653-PRO_0000030322), 1 copy
RELA (Transcription factor p65, UniProt Q04206), 1 copy

Evidence: biological system reconstruction evidence based on inference from background scientific knowledge used in manual assertion (ECO:0005547)
References: PMID 30205516, PMID 17072323

Complex: NF-kappaB DNA-binding transcription factor complex, p52/p65
Complex Portal accession: CPX-5829

Transcription factor that binds at kappa-B sites in the DNA of it target genes where it acts as a transcriptional activator. Present in almost all cell types and is the endpoint of a series of signal transduction events that are initiated by a vast array of stimuli related to many biological processes such as inflammation, immunity, differentiation, cell growth, tumorigenesis and apoptosis.

Properties: The NF-kappaB family consists of five proteins: p65 (RELA), RelB (RELB), c-Rel(REL), p50 (NFKB1), and p52 (NFKB2). Unlike the other subunits, NFKB1 and NFKB2 are synthesized as precursors (p105 and p100) which are proteolytically cleaved to p50 and p52, respectively. The NF-kappaB subunits, which form homo- and hetero-dimers via RHD domains, are kept inactive in the cytoplasm by inhibitor of kappaB proteins (IkappaB); phosphorylation and degradation of IkappaB through activation of the NF-kappaB signalling pathway leads to the translocation of NF-kappaB dimers into the nucleus.

Gene Ontology: positive regulation of transcription by RNA polymerase II (GO:0045944); NF-kappaB complex (GO:0071159); RNA polymerase II transcription regulatory region sequence-specific DNA binding (GO:0000977)